Relations of Homo sapiens AGAP1 in Comparative Toxicogenomics Database, through Pathway Commons
This database curates links between chemicals and genes. Its gene-to-gene pairs are inferred by rule, often only because both genes are linked to the same chemical, so the cited papers may not show a direct effect.

AGAP1 has its expression controlled by NOG [PMID 27188386].
AGAP1 is affected by (-)-epigallocatechin 3-gallate [PMID 22079256]; 2-methylcholine [PMID 21179406]; 4,4'-sulfonyldiphenol [PMID 31601247]; 5-aza-2'-deoxycytidine [PMID 23300844]; Aflatoxin B2 alpha [PMID 30157460]; Arsenic [PMID 25304211]; FR900359 [PMID 37730182]; N(alpha)-methyl-L-tryptophan [PMID 31054353]; aflatoxin B1 [PMID 20106945, 22100608, 30157460]; all-trans-retinoic acid [PMID 33167477]; aristolochic acid A [PMID 33212167]; benzo[a]pyrene [PMID 19770486, 20106945, 21632981, 21715664, 22316170, 26238291 and 1 more]; benzo[a]pyrene diol epoxide I [PMID 19150397, 20382639, 26238291]; benzo[e]pyrene [PMID 30157460]; bisphenol A [PMID 31601247]; camptothecin [PMID 30720231]; cisplatin [PMID 23300844]; coumestrol [PMID 19167446]; cyclosporin A [PMID 27989131]; dorsomorphin [PMID 27188386]; fonofos [PMID 22847954]; fulvestrant [PMID 31601247]; gold molecular entity [PMID 34973136]; lead(0) [PMID 28903495]; maleic acid [PMID 28392987].
AGAP1 is affected by methapyrilene [PMID 30157460]; methylmercury chloride [PMID 23179753, 26272509, 27188386]; paracetamol [PMID 21420995]; parathion [PMID 22847954]; perfluorooctanoic acid [PMID 35266797]; potassium chromate [PMID 22079256]; sunitinib [PMID 31533062]; terbufos [PMID 22847954]; tunicamycin [PMID 22378314]; urethane [PMID 28818685]; valproic acid [PMID 23179753, 25979313, 29154799]; vorinostat [PMID 27188386].